Participants:
- previtamin D3: CHEBI:8403; formula C27H44O, charge 0; SMILES CC1=C(/C=C\C2=CCC[C@]3(C)[C@@H]([C@H](C)CCCC(C)C)CC[C@@H]23)C[C@@H](O)CC1
- calciol: CHEBI:28940; formula C27H44O, charge 0; SMILES C=C1CC[C@H](O)C/C1=C/C=C1\CCC[C@]2(C)[C@@H]([C@H](C)CCCC(C)C)CC[C@@H]12
Reaction SMILES (left to right): [H][C@@]12CC[C@]([H])([C@H](C)CCCC(C)C)[C@@]1(C)CCC=C2/C=C\C1=C(C)CC[C@H](O)C1>>[H][C@@]12CC[C@]([H])([C@H](C)CCCC(C)C)[C@@]1(C)CCC/C2=C\C=C1\C[C@@H](O)CCC1=C
Status: approved, chemically balanced.

Literature: PMID:10876100

These participants make up RHEA:65988: previtamin D3 = calciol
Cross-references: MetaCyc RXN-9828
Comment: This reaction can occur spontaneously. It occurs in the presence of heat.
